Regulon: CelR2 regulon
Species: Vibrio salmonicida LFI1238
Database: RegPrecise 3
Biological process: Cellobiose utilization
Effector: Cellobiose-6-phosphate
Regulator family: LacI
Regulator locus tag: VSAL_I0708
Regulog: CelR2 - Vibrionales
Regulator type: Transcription factor
Regulation mode: repressor
Size: 6 genes in 1 operons
Method: comparative genomics reconstruction; positions are relative to the first gene's start codon

Regulated operons:
- celF-celE-bglA-glk-celG-celR2. Sites: GCGTGTAACCGGTTACTGAA at -84 (score 5.7); TACTGAAACCGGTTACATTG at -71 (score 6.1). Genes: celF (VSAL_I0703): PTS system, cellobiose-specific IIC component (EC 2.7.1.69); celE (VSAL_I0704): PTS system, cellobiose-specific IIB component (EC 2.7.1.69); bglA (VSAL_I0705): 6-phospho-beta-glucosidase (EC 3.2.1.86); glk (VSAL_I0706): Glucokinase, ROK family (EC 2.7.1.2); celG (VSAL_I0707): PTS system, cellobiose-specific IIA component (EC 2.7.1.69); celR2 (VSAL_I0708): Transcriptional regulator for cellobiose utilization, LacI family.
